Type: synthetic organic

Targets:
aurora kinase A [AURKA] (inhibitor, inhibition; pIC50 6.9; human; PMID 22935731)
aurora kinase B [AURKB] (inhibitor, inhibition; pIC50 8.1; human; PMID 22935731)
aurora kinase C [AURKC] (inhibitor, inhibition; pIC50 9.0; human; PMID 22935731)
colony stimulating factor 1 receptor [CSF1R] (inhibitor, inhibition; pIC50 8.5; human; PMID 22935731)
fms related receptor tyrosine kinase 1 [FLT1] (inhibitor, inhibition; pIC50 9.0; human; PMID 22935731)
fms related receptor tyrosine kinase 3 [FLT3] (inhibitor, inhibition; pIC50 9.0; human; PMID 22935731)
fms related receptor tyrosine kinase 4 [FLT4] (inhibitor, inhibition; pIC50 7.4; human; PMID 22935731)
kinase insert domain receptor [KDR] (inhibitor, inhibition; pIC50 8.7; human; PMID 22935731)
KIT proto-oncogene, receptor tyrosine kinase [KIT] (inhibitor, inhibition; pIC50 7.7; human; PMID 22935731)
platelet derived growth factor receptor alpha [PDGFRA] (inhibitor, inhibition; pIC50 8.0; human; PMID 22935731)
platelet derived growth factor receptor beta [PDGFRB] (inhibitor, inhibition; pIC50 7.9; human; PMID 22935731)

Ligand: ilorasertib